SAP30 (Sin3A associated protein 30)
Homo sapiens, CollecTRI2

Regulator class: transcription cofactor
Content: signed links from curated resources and from text mining of abstracts (ExTRI2); counts in brackets are statements of an increase or a decrease

Activated targets (2):
- IFNB1 (interferon beta 1): ExTRI2, NTNU Curated (3 up, 1 down); PMID 18225953, 27368371, 23029207
- NETO2 (neuropilin and tolloid like 2): ExTRI2; PMID 29989576

Repressed targets (1):
- MXD4 (MAX dimerization protein 4): ExTRI2; PMID 36302855

Targets with no sign in the literature, given a positive sign by the database's default rules (2):
- ING1 (inhibitor of growth family member 1): ExTRI2; PMID 15201991
- YY1 (YY1 transcription factor): ExTRI2; PMID 12788099
